Organism: Homo sapiens

Regulation collected from pathway and interaction resources:
1. PTPRD (Receptor-type tyrosine-protein phosphatase delta) acts on [this gene product] [Cellinker; PMID 32589946]
2. PTPRS (Receptor-type tyrosine-protein phosphatase S) acts on [this gene product] [Cellinker; PMID 32589946]

Intercellular roles and location: adhesion, cell adhesion, cell surface, cell surface ligand, intracellular, ligand, plasma membrane, plasma membrane transmembrane, receptor, transmembrane, transmembrane predicted

Target: SLITRK4
Identifier: Q8IW52
Protein name: SLIT and NTRK-like protein 4